EC 1.1.1.B40: 11beta-hydroxysteroid dehydrogenase (NAD+) (BRENDA) (part 2 of 5)
Reaction: an 11beta-hydroxysteroid + NAD+ = an 11-oxosteroid + NADH + H+

Cofactors:
- NADH, no substrate affinity; Rattus norvegicus [Hundertmark 1993]
- NAD+; Homo sapiens, Rattus norvegicus, Felis catus, Canis lupus familiaris, Anguilla japonica, Sus scrofa, Mus musculus [Albiston 1994, Monder 1993, Schipper 2004, Gomez-Sanchez 2003b, Garbrecht 2006, Xiang 2005, Jang 2006, Basu 2006, Groyer 2006, Ozaki 2006, Claus 2005, Carvajal 2005, Arampatzis 2005, Temkin 2006, Gong 2008a, Johansson 2008, Honda 2008, Sharp 2007, Zhao 2010, Chen 2009, Classen-Houben 2009, Chapman 2009, Stanetty 2010, Xu 2009, Zhang 2009]
- NAD+; further papers [Zhang 2010, Heussner 2016]
- NAD+ (11beta-HSD2); Homo sapiens [Kossintseva 2006]
- NAD+ (20 times lower affinity than for NADP+); Rattus norvegicus [Hundertmark 1993]
- NAD+ (clear but not exclusive preference for NAD+); Homo sapiens [Blum  1995]
- NAD+ (isoform 11beta-HSD2); Ovis aries aries [Latif 1997]
- NAD+ (isozyme 11beta-HSD2, dependent on); Rhinella arenarum [Denari 2005]
- NAD+ (levels of cortisol oxidation are comparable in the presence of either NADP+ or NAD+); Sus scrofa [Sharp 2009]
- NAD+ (preferred cofactor); Oryctolagus cuniculus [Naray-Fejes-Toth 1993]
- NAD+ (preferred cofactor of 11beta-HSD2); Mus musculus [Hong 2009]
- NAD+ (preferred cofactor of 11beta-HSD2, compared to 11beta-HSD1); Mus musculus [Hong 2009]
- NADH; Homo sapiens, Rattus norvegicus, Sus scrofa [Ferrari 1996, Lakshim 1993, Gomez-Sanchez 2003b, Garbrecht 2006, Honda 2008, Heussner 2016]
- NADH (isoform 11beta-HSD2); Ovis aries aries [Latif 1997]
- NADP+; Mus musculus, Rattus norvegicus, Canis lupus familiaris, Mesocricetus auratus, Homo sapiens, Cavia porcellus [Arampatzis 2005, Heussner 2016]
- NADPH; Cavia porcellus, Mus musculus, Rattus norvegicus, Canis lupus familiaris, Mesocricetus auratus, Homo sapiens [Zhang 1994, Arampatzis 2005, Heussner 2016]

Activators (+):
- interleukin-1beta or tissue necrosis factor-alpha simultaneously increase 11beta-HSD1 expression and down-regulate 11beta-HSD2; Mus musculus, Homo sapiens [Chapman 2009]
- the JNK inhibitor SP600125 has no effect on 11beta-HSD2 enzyme activity; Homo sapiens [Guan 2013]
- the enzyme is induced by cortisol; Anguilla japonica [Ozaki 2006]
- 17alpha,20beta-dihydroxy-4-pregnen-3-one (activates in immature testis); Anguilla japonica [Ozaki 2006]
- dexamethasone (after application of dexamethasone, 11beta-HSD1 mRNA increases in muscle of both diabetic and control subjects, whereas 11beta-HSD2 mRNA decreases. 11beta-HSD1 activity increases in diabetic subjects, but not in controls, whereas 11beta-HSD2 activity does not change in either group); Homo sapiens [Jang 2007]
- prostaglandin E2 (stimulation of progesterone production and of 11beta-hydroxysteroid dehydrogenase activity via the prostaglandin E receptor 2-cAMP signalling pathway in luteinizing granulosa cells); Homo sapiens [Chandras 2007]
- U0126 (the ERK1/2 inhibitor activates 11beta-HSD2 enzyme activity 3fold); Homo sapiens [Guan 2013]

Inhibitors (-):
- 18alpha-glycyrrhetinic acid, selective inhibition of 11beta-HSD1, does not inhibit 11beta-HSD2 at concentrations up to 0.02 mM; Homo sapiens [Classen-Houben 2009]
- inhibitory effects in intact cells and IC50 values, overview, structure-based pharmacophore models for isozyme 11beta-HSD1 inhibitors using crystal structure 1XU7, 1XU9, and 2 BEL; Canis lupus familiaris, Cavia porcellus, Homo sapiens, Mesocricetus auratus, Mus musculus, Rattus norvegicus [Arampatzis 2005]
- inhibitory effects, antogonistic and agonistic effects of inhibitors and compounds, overview, no inhibition of isozyme 11beta-HSD2 by 8-(N,N-diethylamino)octyl-3,4,5-trimethoxybenzoate; Homo sapiens [Kossintseva 2006]
- isozyme 11beta-HSD1 expression is about 30% reduced in castrated male rats, while expression of isozyme 11beta-HSD2 is increased, overview; Rattus norvegicus [Gomez-Sanchez 2003b]
- isozyme 11beta-HSD2 expression is highly reduced in proliferating cells; Rattus norvegicus [Groyer 2006]
- no effect on isoform HSD2 protein level: 5alpha-dihydrotestosterone; Homo sapiens [Garbrecht 2007]
- not inhibited by dimethyl phthalate, butylbenzyl phthalate, di(2-ethylhexyl) phthalate, di-n-heptyl phthalate, diisononyl phthalate, and diisodecyl phthalate; Homo sapiens, Rattus norvegicus [Zhao 2010]
- steroid hormones, adrenocorticosteroid derivatives, progesteron and androgen steroid hormones, with 5alpha-ring A reduced-configuration selectively inhibit isozyme 11beta-HSD2, while 5beta-derivatives are inactive; Ovis aries [Latif 2005]
- the JNK inhibitor SP600125 has no effect on 11beta-HSD2 enzyme activity; Homo sapiens [Guan 2013]
- (+)-gossypol (potent inhibitor of 11betaHSD2); Homo sapiens, Rattus norvegicus [Chen 2009]
- (+/-)-gossypol (potent inhibitor of 11betaHSD2); Homo sapiens, Rattus norvegicus [Chen 2009]
- (-)-gossypol (potent inhibitor of 11betaHSD2); Homo sapiens, Rattus norvegicus [Chen 2009]
- (1S,2R,3S,5R,6R)-4-methylidene-1-([(1S,4aS,8aS)-2,5,5,8a-tetramethyl-1,4,4a,5,6,7,8,8a-octahydronaphthalen-1-yl]methyl)-7-oxabicyclo[4.1.0]heptane-2,3,5-triol; Homo sapiens [Zhang 2010]
- (1S,2R,5R,6R)-4-(hydroxymethyl)-1-([(1S,4aR,6S,8aR)-6-hydroxy-2,5,5,8a-tetramethyl-1,4,4a,5,6,7,8,8a-octahydronaphthalen-1-yl]methyl)-7-oxabicyclo[4.1.0]hept-3-ene-2,5-diol; Homo sapiens [Zhang 2010]
- (1S,2R,5R,6R)-4-(hydroxymethyl)-1-([(1S,4aS,8aS)-2,5,5,8a-tetramethyl-1,4,4a,5,6,7,8,8a-octahydronaphthalen-1-yl]methyl)-7-oxabicyclo[4.1.0]hept-3-ene-2,5-diol; Homo sapiens [Zhang 2010]
- (2E,4S)-4-hydroxy-5-[(1S,5S,6S)-6-(hydroxymethyl)-2-methylidenebicyclo[3.1.1]hept-6-yl]-2-methylpent-2-enoic acid; Homo sapiens [Zhang 2010]
- (2S)-5-(acetyloxy)-2-hydroxypentyl acetate; Homo sapiens [Zhang 2009]
- (3alpha,18beta,20beta)-11-oxo-3-trifluoromethylsulfonylaminoolean-12-en-29-oic acid; Homo sapiens [Stanetty 2010]
- (3alpha,18beta,20beta)-3-(acetylamino)-11-oxo-olean-12-en-29-oicacid; Homo sapiens [Stanetty 2010]
- (3alpha,18beta,20beta)-3-methoxyamino-11-oxo-olean-12-en-29-oic acid; Homo sapiens [Stanetty 2010]
- (3alpha,18beta,20beta)-3-methylsulfonylamino-11-oxo-olean-12-en-29-oic acid; Homo sapiens [Stanetty 2010]
- (3beta)-3-(acetyloxy)-11-oxoolean-12-en-30-oic acid; Homo sapiens [Stanetty 2010]
- (3beta)-3-[(3-carboxypropanoyl)oxy]urs-12-en-28-oic acid (IC50 value for isoform 11beta-HSD2 above 3 microM. Docking studies into isoforms 11beta-HSD1 and 11beta-HSD2 binding sites); Homo sapiens [Kratschmar 2011]
- (3beta)-3-hydroxy-11-oxoolean-12-en-30-amide; Homo sapiens [Stanetty 2010]
- (3beta)-3-hydroxy-18,29-epoxyolean-12-ene-11,29-dione (IC50 value for isoform 11beta-HSD2 above 25 microM. Docking studies into isoforms 11beta-HSD1 and 11beta-HSD2 binding sites); Homo sapiens [Kratschmar 2011]
- (3beta)-3-hydroxyandrost-5-en-17-one (treatment of rats induces a shift from isoform 11beta-HSD1 to 11beta-HSD2 expression, increasing conversion from active to inactive glucocorticoids. Dehydroepiandrosterone likely modulates the transcription of 11beta-HSD2 in a phosphatidylinositol-3 kinase/Akt-dependent manner by increasing CCAAT/enhancer-binding protein beta mRNA and protein expression); Rattus norvegicus [Balazs 2008]
- (3beta)-30-[hydroxy(methyl)amino]-11,30-dioxoolean-12-en-3-yl acetate (IC50 value for isoform 11beta-HSD1 above 1 microM. Docking studies into isoforms 11beta-HSD1 and 11beta-HSD2 binding sites); Homo sapiens [Kratschmar 2011]
- (3beta)-N,3-dihydroxy-11-oxoolean-12-en-30-amide; Homo sapiens [Stanetty 2010]
- (3beta,18beta,20beta)-11-oxo-3-succinylamino-olean-12-en-29-oic acid; Homo sapiens [Stanetty 2010]
- (3beta,18beta,20beta)-11-oxo-3-trifluoromethylsulfonylaminoolean-12-en-29-oic acid; Homo sapiens [Stanetty 2010]
- (3beta,18beta,20beta)-3,N-dihydroxy-N-methyl-11-oxo-olean-12-en-29-amide; Homo sapiens [Stanetty 2010]
- (3beta,18beta,20beta)-3-(2-carboxy-ethylsulfonylamino)-11-oxoolean-12-en-29-oic acid; Homo sapiens [Stanetty 2010]
- (3beta,18beta,20beta)-3-(2-methoxycarbonyl-ethylsulfonylamino)-11-oxo-olean-12-en-29-oic acid; Homo sapiens [Stanetty 2010]
- (3beta,18beta,20beta)-3-(acetylamino)-11-oxo-olean-12-en-29-oic acid; Homo sapiens [Stanetty 2010]
- (3beta,18beta,20beta)-3-acetoxy-N-hydroxy-11-oxo-olean-12-en-29-amide; Homo sapiens [Stanetty 2010]
- (3beta,18beta,20beta)-3-acetoxy-N-methoxy-11-oxo-olean-12-en-29-amide; Homo sapiens [Stanetty 2010]
- (3beta,18beta,20beta)-3-acetoxy-N-methyl-N-hydroxy-11-oxoolean-12-en-29-amide; Homo sapiens [Stanetty 2010]
- (3beta,18beta,20beta)-3-acetylamino-N-hydroxy-N-methyl-11-oxoolean-12-en-29-amide; Homo sapiens [Stanetty 2010]
- (3beta,18beta,20beta)-3-amino-11-oxoolean-12-en-29-oic acid, diphenylmethyl ester; Homo sapiens [Stanetty 2010]
- (3beta,18beta,20beta)-3-hydroxy-N-methoxy-11-oxo-olean-12-en-29-amide; Homo sapiens [Stanetty 2010]
- (3beta,18beta,20beta)-3-methoxyamino-11-oxo-olean-12-en-29-oic acid; Homo sapiens [Stanetty 2010]
- (3beta,18beta,20beta)-3-methylsulfonylamino-11-oxo-olean-12-en-29-oic acid; Homo sapiens [Stanetty 2010]
- (3beta,18beta,20beta)-N-hydroxy-N-methyl-11-oxo-3-[(trifluoromethylsulfonyl)amino]-olean-12-en-29-amide; Homo sapiens [Stanetty 2010]
- (3beta,18beta,20beta)-N-hydroxy-N-methyl-3-methoxyamino-11-oxo-olean-12-en-29-amide; Homo sapiens [Stanetty 2010]
- (3E)-3-(methoxyimino)-11-oxoolean-12-en-30-oic acid; Homo sapiens [Stanetty 2010]
- (3S,4aR,6aR,6bS,8aS,11S,12aR,14aR,14bS)-4,4,6a,6b,8a,11,14b-heptamethyl-11-[(methylsulfonyl)amino]-14-oxo-1,2,3,4,4a,5,6,6a,6b,7,8,8a,9,10,11,12,12a,14,14a,14b-icosahydropicen-3-yl acetate (IC50 value for isoform 11beta-HSD1 above 40 microM. Docking studies into isoforms 11beta-HSD1 and 11beta-HSD2 binding sites); Homo sapiens [Kratschmar 2011]
- (4aS,5R,8aR)-5,6-bis(hydroxymethyl)-1,1,4a-trimethyl-1,2,3,4,4a,5,8,8a-octahydronaphthalen-2-ol; Homo sapiens, Mus musculus [Xu 2009]
- (4aS,5S,8aR)-5-(hydroxymethyl)-1,1,4a,6-tetramethyl-1,2,3,4,4a,5,8,8a-octahydronaphthalen-2-ol; Homo sapiens, Mus musculus [Xu 2009]
- (4aS,5S,8aR)-5-(hydroxymethyl)-1,1,4a,6-tetramethyl-3,4,4a,5,8,8a-hexahydronaphthalen-2(1H)-one; Homo sapiens, Mus musculus [Xu 2009]
- 11-Dehydrocorticosterone (inhibition of isozyme 11beta-HSD2); Ovis aries [Latif 2005]
- 11-dehydrocortisterone; Ovis aries [Latif 2005]
- 11-deoxycorticosterone; Homo sapiens [Ferrari 1996]
- 11-deoxycorticosterone (IC50: 0.001 mM); Ovis aries aries [Latif 1997]
- 11-oxo-3beta,5alpha-tetrathydrotestosterone; Ovis aries [Latif 2005]
- 11-oxo-allopregnanolone (inhibition of both isozymes 11beta-HSD1 and of isozyme 11beta-HSD2); Ovis aries [Latif 2005]
- 11-oxo-progesterone; Ovis aries [Latif 2005]
- 11-oxo-testosterone; Ovis aries [Latif 2005]
- 11beta,17,21-trihydroxy-pregn-4-ene-3,20-dione (i.e. cortisol); Homo sapiens [Ferrari 1996]
- 11beta,21-dihydroxypregn-4-en-3,20-dione (11-beta-HSD2, 50% inhibition at 0.00001 mM); Homo sapiens [Ferrari 1996]
- 11beta-hydroxy-allopregnanolone; Ovis aries [Latif 2005]
- 11beta-hydroxyandrostanediol; Ovis aries [Latif 2005]
- 11beta-hydroxyandrostenedione; Ovis aries [Latif 2005]
- 11beta-hydroxyprogesterone; Ovis aries [Latif 2005]
- 11beta-hydroxytestosterone (inhibition of both isozymes 11beta-HSD1 and of isozyme 11beta-HSD2); Ovis aries [Latif 2005]
- 17beta-estradiol (decrease in isoform HSD2 protein in male, but not female, fetal lung explant); Homo sapiens [Garbrecht 2007]
- 18beta-glycyrrhetinic acid (inhibits both 11beta-HSD1 and 11beta-HSD2, but preferentially inhibits 11beta-HSD2); Homo sapiens [Classen-Houben 2009]
- 2'-hydroxyflavanone; Canis lupus familiaris, Cavia porcellus, Homo sapiens, Mesocricetus auratus, Mus musculus, Rattus norvegicus [Arampatzis 2005]
- 2-oxopentane-1,5-diyl diacetate; Homo sapiens, Mus musculus [Zhang 2009]
- 3,11-dioxoolean-12-en-30-oic acid; Homo sapiens [Stanetty 2010]
- 3-((3r,5r,7r)-adamantan-1-yl)-6,7,8,9-tetrahydro-5H-[1,2,4]triazolo[4,3-a]azepine (isozyme 11beta-HSD1 IC50: 74 nM, isozyme 11beta-HSD2 IC50: 0.004 mM); Homo sapiens, Mus musculus [Olson 2005]
- 3-(3,4,7-trimethyltricyclo[3.3.1.13,7]dec-1-yl)-6,7,8,9-tetrahydro-5H-[1,2,4]triazolo[4,3-a]azepine (isozyme 11beta-HSD1 IC50: 180 nM, isozyme 11beta-HSD2 IC50: 0.004 mM); Homo sapiens, Mus musculus [Olson 2005]
- 3-(3,4-dimethyltricyclo[3.3.1.13,7]dec-1-yl)-6,7,8,9-tetrahydro-5H-[1,2,4]triazolo[4,3-a]azepine (isozyme 11beta-HSD1 IC50: 13 nM, isozyme 11beta-HSD2 IC50: 0.00255 mM); Homo sapiens, Mus musculus [Olson 2005]
- 3-(3,5-dimethyladamantylmethyl)-6,7,8,9-tetrahydro-5H-[1,2,4]triazolo[4,3-a]azepine (isozyme 11beta-HSD1 IC50: 36 nM, isozyme 11beta-HSD2 IC50: 0.0176 mM); Homo sapiens, Mus musculus [Olson 2005]
- 3-(3-bromotricyclo[3.3.1.13,7]dec-1-yl)-6,7,8,9-tetrahydro-5H-[1,2,4]triazolo[4,3-a]azepine (isozyme 11beta-HSD1 IC50: 23 nM, isozyme 11beta-HSD2 IC50: 0.004 mM); Homo sapiens, Mus musculus [Olson 2005]
- 3-(3-fluorotricyclo[3.3.1.13,7]dec-1-yl)-6,7,8,9-tetrahydro-5H-[1,2,4]triazolo[4,3-a]azepine (isozyme 11beta-HSD1 IC50: 37 nM, isozyme 11beta-HSD2 IC50: 0.004 mM); Homo sapiens, Mus musculus [Olson 2005]
- 3-(3-phenyltricyclo[3.3.1.13,7]dec-1-yl)-6,7,8,9-tetrahydro-5H-[1,2,4]triazolo[4,3-a]azepine (isozyme 11beta-HSD1 IC50: 2.3 nM, isozyme 11beta-HSD2 IC50: 23 nM); Homo sapiens, Mus musculus [Olson 2005]
- 3-(6,7,8,9-tetrahydro-5H-[1,2,4]triazolo[4,3-a]azepin-3-yl)tricyclo[3.3.1.13,7]decan-1-ol (isozyme 11beta-HSD1 IC50: 739 nM, isozyme 11beta-HSD2 IC50: 0.004 mM); Homo sapiens, Mus musculus [Olson 2005]
- 3-(adamantan-1-yl)-5,6,7,8-tetrahydro[1,2,4]triazolo[4,3-a]pyridine (isozyme 11beta-HSD1 IC50: 7.8 nM, isozyme 11beta-HSD2 IC50: above 0.003 mM); Homo sapiens [Olson 2005]
- 3-(adamantan-1-yl)-5,6,7,8-tetrahydro[1,2,4]triazolo[4,3-a]pyridine (isozyme 11beta-HSD1 IC50: 98 nM, isozyme 11beta-HSD2 IC50: above 0.01 mM); Mus musculus [Olson 2005]
- 3-(tricyclo[3.3.1.13,7]dec-1-yl)-6,7,8,9-tetrahydro-5H-[1,2,4]triazolo[4,3-a]azepine (isozyme 11beta-HSD1 IC50: 7.7 nM, isozyme 11beta-HSD2 IC50: 0.004 mM); Homo sapiens, Mus musculus [Olson 2005]
- 3-[(3-cholamidopropyl)dimethylammonio]-1-propanesulfonate (IC50 in the presence of NADP+: 0.12 mM, IC50 in the presence of NAD+: 5.6 mM; i.e. CHAPS); Homo sapiens [Blum  1995]
- 3alpha,5alpha-tetrahydro-11-dehydrocorticosterone; Ovis aries [Latif 2005]
- 3alpha,5alpha-tetrahydro-dehydrocortisterone; Ovis aries [Latif 2005]
- 3alpha,5alpha-tetrahydroaldosterone; Ovis aries [Latif 2005]
- 3alpha,5alpha-tetrahydrocorticosterone (inhibition of isozyme 11beta-HSD1 and isozyme isozyme 11beta-HSD2); Ovis aries [Latif 2005]
- 3alpha,5alpha-tetrahydrocortisol; Ovis aries [Latif 2005]
- 3beta-hydroxy-11-oxo-18beta-olean-12-en-30-oic-acid (IC50 in the presence of NAD+: 0.000097 mM, IC50 in the presence of NADP+: 0.0003 mM; i.e. glycyrrhetinic acid); Homo sapiens [Blum  1995]
- 3beta-hydroxy-11-oxo-18beta-olean-12-en-30-oic-acid (IC50: 0.254 mM; i.e. glycyrrhetinic acid); Cavia porcellus [Zhang 1994]
- 3beta-hydroxy-11-oxo-18beta-olean-12-en-30-oic-acid (i.e. glycyrrhetinic acid; more effective for 11-dehydrogenase than for 11-oxoreductase activity); Rattus norvegicus [Monder 1993]
- 3beta-hydroxy-11-oxo-18beta-olean-12-en-30-oic-acid (i.e. glycyrrhetinic acid; potent inhibition); Homo sapiens [Albiston 1994]
- 4-n-octylphenol (inhibition of kidney isozyme 11beta-HSD2, IC50: 0.0235 mM); Homo sapiens [Ohshima 2005]
- 4-nonylphenol (inhibition of liver isozyme 11beta-HSD1 and kidney isozyme 11beta-HSD2, 11beta-HSD1 IC50: 49.3 mM, isozyme 11beta-HSD2 IC50: 0.0203 mM); Homo sapiens [Ohshima 2005]
- 4-pregnen-11,17-diol-3,20-dione (IC50: 0.00035 mM); Ovis aries aries [Latif 1997]
- 4-pregnen-11alpha-ol-3,20-dione (IC50: 0.0001 mM); Ovis aries aries [Latif 1997]
- 4-pregnen-11beta-ol-3,20-dione (IC50: 0.00005 mM); Ovis aries aries [Latif 1997]
- 4-pregnen-16alpha-ol-3,20-dione (not inhibitory); Ovis aries aries [Latif 1997]
- 4-pregnen-17,21-diol-3,20-dione (not inhibitory); Ovis aries aries [Latif 1997]
- 4-pregnen-17alpha,20alpha-diol-3-one (not inhibitory); Ovis aries aries [Latif 1997]
- 4-pregnen-17alpha-ol-3,20-dione (IC50: 0.047 mM); Ovis aries aries [Latif 1997]
- 4-pregnen-20alpha-ol-3-one (IC50: 0.007 mM); Ovis aries aries [Latif 1997]
- 4-pregnen-20beta-ol-3-one (IC50: 0.008 mM); Ovis aries aries [Latif 1997]
- 4-pregnen-21-ol-3,20-dione (IC50: 0.001 mM); Ovis aries aries [Latif 1997]
- 4-pregnen-3,11,20-trione (IC50: 0.0004 mM); Ovis aries aries [Latif 1997]
- 4-pregnen-3,20-dione (IC50: 0.0011 mM); Ovis aries aries [Latif 1997]
- 4-t-octylphenol (inhibition of kidney isozyme 11beta-HSD2, IC50: 0.0089 mM); Homo sapiens [Ohshima 2005]
- 5-hydroxy-4-oxopentyl acetate; Homo sapiens, Mus musculus [Zhang 2009]
- 5-pregnen-3beta,11beta-diol-20-one (IC50: 0.0001 mM); Ovis aries aries [Latif 1997]
- 5alpha-dihydrocorticosterone; Ovis aries [Latif 2005]
- 5alpha-pregnan-11alpha-ol-3,20-dione (IC50: 0.00035 mM); Ovis aries aries [Latif 1997]
- 5alpha-pregnan-11beta,17alpha,21-triol-3,20-dione (IC50: 0.0031 mM); Ovis aries aries [Latif 1997]
- 5alpha-pregnan-11beta,21-diol-3,20-dione (IC50: 0.00015 mM); Ovis aries aries [Latif 1997]
- 5alpha-pregnan-3alpha,11beta,17alpha,21-tetrol-20-one (IC50: 0.008 mM); Ovis aries aries [Latif 1997]
- 5alpha-pregnan-3alpha,11beta,21-triol-20-one (IC50: 0.00026 mM); Ovis aries aries [Latif 1997]
- 5alpha-pregnan-3alpha,11beta-diol-20-one (IC50: 0.00012 mM); Ovis aries aries [Latif 1997]
- 5alpha-pregnan-3alpha,17alpha,21-triol-11,20-dione (IC50: 0.0055 mM); Ovis aries aries [Latif 1997]
- 5alpha-pregnan-3alpha,21-diol-11,20-dione (IC50: 0.0008 mM); Ovis aries aries [Latif 1997]
- 5alpha-Pregnan-3alpha,21-diol-20-one (IC50: 0.0024 mM); Ovis aries aries [Latif 1997]
- 5alpha-pregnan-3alpha-ol-20-one (IC50: 0.008 mM); Ovis aries aries [Latif 1997]
- 5beta-pregnan-3alpha,11alpha-diol-20-one (not inhibitory); Ovis aries aries [Latif 1997]
- 5beta-pregnan-3alpha,11beta,17alpha,21-tetrol-20-one (not inhibitory); Ovis aries aries [Latif 1997]
- 5beta-pregnan-3alpha,11beta,21-triol-20-one (not inhibitory); Ovis aries aries [Latif 1997]
- 5beta-pregnan-3alpha,11beta-diol-20-one (not inhibitory); Ovis aries aries [Latif 1997]
- 5beta-Pregnan-3alpha,21-diol-20-one (not inhibitory); Ovis aries aries [Latif 1997]
- 5beta-Pregnan-3alpha-ol-20-one (not inhibitory); Ovis aries aries [Latif 1997]
- A23187 (inhibits isozyme 11beta-HSD2 strongly); Homo sapiens [Kossintseva 2006]
- abietic acid; Canis lupus familiaris, Cavia porcellus, Homo sapiens, Mesocricetus auratus, Mus musculus, Rattus norvegicus [Arampatzis 2005]
- adamantyl triazoles (eight derivatives of different ring size, IC50 of 1.4-2180 nM for isozyme 11beta-HSD1, and of 8.7-2000 nM for isozyme 11beta-HSD2, the IC50 value decreases with increasing ring size, overview); Homo sapiens, Mus musculus [Olson 2005]
- aldosterone (11-beta-HSD2, 50% inhibition at 0.000005 mM); Homo sapiens [Ferrari 1996]
- aldosterone (sensitive); Rattus norvegicus [Alfaidy 1995]
- BVT-14225 (isozyme 11beta-HSD1 IC50: 52 nM, 1000fold less potent against isozyme 11beta-HSD2); Homo sapiens [Xiang 2005]
- carbenoxolone; Homo sapiens, Canis lupus familiaris, Cavia porcellus, Mesocricetus auratus, Mus musculus, Rattus norvegicus [Garbrecht 2006, Arampatzis 2005, Chen 2009, Stanetty 2010]
- Cd2+ (the ERK1/2 inhibitor U0126 can block cadmium-induced inhibition of placental 11beta-HSD2. Cadmium does not alter activities of p38 MAPK, JNK, or PI3 kinase. Cadmium specifically activates the ERK1/2 signaling pathway in human trophoblast cells); Homo sapiens [Guan 2013]
- chenodeoxycholic acid; Canis lupus familiaris, Cavia porcellus, Homo sapiens, Mesocricetus auratus, Mus musculus, Rattus norvegicus [Arampatzis 2005]
- chenodeoxycholic acid (IC50: 0.513 mM); Cavia porcellus [Zhang 1994]
- cholic acid (IC50: 3.529 mM); Cavia porcellus [Zhang 1994]
- curcumin (inhibitory against isoform 11beta-HSD2 in intact cells with IC50 value of 14.56 microM); Homo sapiens [Hu 2013]
- dexamethasone; Homo sapiens [Ferrari 1996]
- di-n-butyl phthalate; Homo sapiens, Rattus norvegicus [Zhao 2010]
- di-n-octyl phthalate; Homo sapiens, Rattus norvegicus [Zhao 2010]
- di-n-pentyl phthalate; Homo sapiens, Rattus norvegicus [Zhao 2010]
- dicyclohexyl phthalate; Homo sapiens, Rattus norvegicus [Zhao 2010]
- dicyclohexyl phthalate (inhibition of kidney isozyme 11beta-HSD2, IC50: 0.0465 mM); Homo sapiens [Ohshima 2005]
- diethyl phthalate; Homo sapiens, Rattus norvegicus [Zhao 2010]
- dipropyl phthalate; Homo sapiens, Rattus norvegicus [Zhao 2010]
- estradiol (50% inhibition, DTT protects at 10 mM, estradiol has a regulatory function on the isozymes in the liver); Rattus norvegicus [Gomez-Sanchez 2003b]
- Ethacrynic acid (IC50: 0.452 mM); Cavia porcellus [Zhang 1994]
- flavanone; Canis lupus familiaris, Cavia porcellus, Homo sapiens, Mesocricetus auratus, Mus musculus, Rattus norvegicus [Arampatzis 2005]
- forskolin (slight inhibitory effect in absence of interleukin-1beta); Homo sapiens [Kossintseva 2006]
- Furosemide (IC50: 0.059 mM, competitive); Cavia porcellus [Zhang 1994]
- glycyrrhetinic acid; Canis lupus familiaris, Cavia porcellus, Homo sapiens, Mesocricetus auratus, Mus musculus, Rattus norvegicus [Arampatzis 2005, Stanetty 2010, Kim 2010]
- glycyrrhetinic acid (strong inhibition of isozyme 11beta-HSD2); Rhinella arenarum [Denari 2005]
- glycyrrhizinic acid; Homo sapiens [Zhang 2010]
- glycyrrhizininc acid; Homo sapiens [Xu 2009]
- interleukin-1beta (inhibits isozyme 11beta-HSD2, forskolin acts antagonistically strongly); Homo sapiens [Kossintseva 2006]
- interleukin-1beta or tissue necrosis factor-alpha simultaneously increase 11beta-HSD1 expression and down-regulate 11beta-HSD2; Homo sapiens, Mus musculus [Chapman 2009]
- mono (2-ethylhexyl) phthalate (competitive inhibitor of 11beta-HSD2, possibly via competing with the cofactor NAD+); Homo sapiens, Rattus norvegicus [Zhao 2010]
- mono-(2-ethylhexyl) phthalate (mono-(2-ethylhexyl) phthalate inhibits mRNA level and enzyme activity of 11beta-HSD2 in LbetaT2 cells at 0.0001 mM); Mus musculus [Hong 2009]
- n-alkyl-substituted adamantyl triazoles (substituted with methyl to butyl groups, IC50: of 3-72 nM for isozyme 11beta-HSD1, and of about 0.004 mM for isozyme 11beta-HSD2, overview); Homo sapiens, Mus musculus [Olson 2005]
- NADP+ (50% inhibition at 220 nmol); Rattus norvegicus [Hundertmark 1993]
- naringenin (IC50: 0.336 mM); Cavia porcellus [Zhang 1994]
- naringin (IC50: 2.373 mM); Cavia porcellus [Zhang 1994]
- Nifed (inhibits isozyme 11beta-HSD2 slightly); Homo sapiens [Kossintseva 2006]
- perfluorooctane sulfonate (competitive); Homo sapiens [Zhao 2011]
- perfluorooctane sulfonate (isoform 11beta-HSD2, competitive); Rattus norvegicus [Zhao 2011]
- Phenylbutazone (IC50: 1.358 mM); Cavia porcellus [Zhang 1994]
- progesterone; Homo sapiens, Rattus norvegicus [Ferrari 1996, Burton 2002]
- sistosterol (IC50: 1.395 mM); Cavia porcellus [Zhang 1994]
- SQ-22536 (inhibits isozyme 11beta-HSD2); Homo sapiens [Kossintseva 2006]
- sterenin A (isoindoline alkaloid inhibitor isolated from Stereum sp. SANK 21205); Homo sapiens [Ito-Kobayashi 2008]
- sterenin B (isoindoline alkaloid inhibitor isolated from Stereum sp. SANK 21205); Homo sapiens [Ito-Kobayashi 2008]
- sterenin C (isoindoline alkaloid inhibitor isolated from Stereum sp. SANK 21205); Homo sapiens [Ito-Kobayashi 2008]
- sterenin D (isoindoline alkaloid inhibitor isolated from Stereum sp. SANK 21205); Homo sapiens [Ito-Kobayashi 2008]
- stigmasterol (IC50: 1.968 mM); Cavia porcellus [Zhang 1994]
- T0504; Canis lupus familiaris, Cavia porcellus, Homo sapiens, Mesocricetus auratus, Mus musculus, Rattus norvegicus [Arampatzis 2005]
- tributyltin (inhibition of kidney isozyme 11beta-HSD2, IC50: 0.0165 mM); Homo sapiens [Ohshima 2005]
- Triphenyltin (inhibition of kidney isozyme 11beta-HSD2, IC50: 0.0033 mM); Homo sapiens [Ohshima 2005]

References:
[Latif 1997] Latif, S.A.; Sheff, M.F.; Ribeiro, C.E.; Morris, D.J. Selective inhibition of sheep kidney 11beta-hydroxysteroid dehydrogenase isoform 2 activity by 5alpha-reduced (but not 5beta) derivates of adrenocorticosteroids (1997), Steroids, 62, 230-237.
[Ferrari 1996] Ferrari, P.; Smith, R.E.; Funder, J.W.; Krozowski, Z.S. Substrate and inhibitor specificity of the clones human 11beta-hydroxysteroid dehydrogenase type 2 isoform (1996), Am. J. Physiol., 270, E900-904.
[Alfaidy 1995] Alfaidy, N.; Blot-Chabaud, M.; Robic, D.; Kenouch, S.; Bourbouze, R.; Bonvalet, J.P.; Farman, N. Characteristics and regulation of 11beta-hydroxysteroid dehydrogenase of proximal and distal nephron (1995), Biochim. Biophys. Acta, 1243, 461-468.
[Blum  1995] Blum , S.; Buhler, H. Characterization of human placental 11beta-hydroxysteroid dehydrogenase, a key enzyme of cortocosteroid metabolism (1995), Cell. Physiol. Biochem., 5, 167-175.
[Albiston 1994] Albiston, A.L.; Obeyesekere, V.R.; Smith, R.E.; Krozowski, Z.S. Cloning and tissue distribution of the human 11beta-hydroxysteroid dehydrogenase type 2 enzyme (1994), Mol. Cell. Endocrinol., 105, R11-R17.
[Zhang 1994] Zhang, Y.D.; Lorenzo, B.; Reidenberg, M.M. Inhibition of 11beta-hydroxysteroid dehydrogenase obtained from guinea pig kidney by furosemide, naringenin and some other compounds (1994), J. Steroid Biochem. Mol. Biol., 49, 81-85.
[Lakshim 1993] Lakshim, V.; Nath, N.; Muneyyirci-Delale, O. Characterization of 11beta-hydroxysteroid dehydrogenase of human placenta: Evidence for the existence of two species of 11beta-hydroxysteroid dehydrogenases (1993), J. Steroid Biochem. Mol. Biol., 45, 391-397.
[Monder 1993] Monder, C. The forms and functions of 11beta-hydroxysteroid dehydrogenase (1993), J. Steroid Biochem. Mol. Biol., 45, 161-165.
[Naray-Fejes-Toth 1993] Naray-Fejes-Toth, A.; Rusvai, E.; Denault, D.L.; Germain, D.L.St.; Fejes-Toth, G. Expression and characterization of a new species of 11beta-hydroxysteroid dehydrogenase in Xenopus oocytes (1993), Am. J. Physiol., 265, F896-900.
[Hundertmark 1993] Hundertmark, S.; Ragosch, V.; Schein, B.; Buhler, H.; Fromm, M.; Lorenz, U.; Weitzel, H.K. 11-beta-Hydroxysteroid dehydrogenase of rat lung: Enzyme kinetic, oxidase-reductase ration, electrolyte and trace element dependence (1993), Enzyme Protein, 47, 83-91.
[Schipper 2004] Schipper, L.; Spee, B.; Rothuizen, J.; Woutersen-van Nijnanten, F.; Fink-Gremmels, J. Characterisation of 11beta-hydroxysteroid dehydrogenases in feline kidney and liver (2004), Biochim. Biophys. Acta, 1688, 68-77.
[Burton 2002] Burton, P.J.; Waddell, B.J. Myometrial expression of 11beta-hydroxysteroid dehydrogenase type 2 in rat pregnancy (2002), J. Endocrinol., 172, 519-526.
[Gomez-Sanchez 2003b] Gomez-Sanchez, E.P.; Venkataseshu, G.; Chen, Y.J.; Liu, Y.; Zhou, M.Y.; Toroslu, C.; Romero, D.G.; Hughson, M.D.; de Rodriguez, A.; Gomez-Sanchez, C.E. Regulation of 11beta-hydroxysteroid dehydrogenase enzymes in the rat kidney by estradiol (2003), Am. J. Physiol. Endocrinol. Metab., 285, E272-E279.
[Kossintseva 2006] Kossintseva, I.; Wong, S.; Johnstone, E.; Guilbert, L.; Olson, D.M.; Mitchell, B.F. Proinflammatory cytokines inhibit human placental 11beta-hydroxysteroid dehydrogenase type 2 activity through Ca2+ and cAMP pathways (2006), Am. J. Physiol. Endocrinol. Metab., 290, E282-E288.
[Garbrecht 2006] Garbrecht, M.R.; Schmidt, T.J.; Krozowski, Z.S.; Snyder, J.M. 11beta-Hydroxysteroid dehydrogenase type 2 and the regulation of surfactant protein A by dexamethasone metabolites (2006), Am. J. Physiol. Endocrinol. Metab., 290, E653-E660.
[Denari 2005] Denari, D.; Ceballos, N.R. Seasonal changes in the activity of 11 beta-hydroxysteroid dehydrogenase in toad testes (2005), Ann. N. Y. Acad. Sci., 1040, 297-300.
[Xiang 2005] Xiang, J.; Ipek, M.; Suri, V.; Massefski, W.; Pan, N.; Ge, Y.; Tam, M.; Xing, Y.; Tobin, J.F.; Xu, X.; Tam, S. Synthesis and biological evaluation of sulfonamidooxazoles and beta-keto sulfones: selective inhibitors of 11beta-hydroxysteroid dehydrogenase type I (2005), Bioorg. Med. Chem. Lett., 15, 2865-2869.
[Olson 2005] Olson, S.; Aster, S.D.; Brown, K.; Carbin, L.; Graham, D.W.; Hermanowski-Vosatka, A.; LeGrand, C.B.; Mundt, S.S.; Robbins, M.A.; Schaeffer, J.M.; Slossberg, L.H.; Szymonifka, M.J.; Thieringer, R.; Wright, S.D.; Balkovec, J.M. Adamantyl triazoles as selective inhibitors of 11beta-hydroxysteroid dehydrogenase type 1 (2005), Bioorg. Med. Chem. Lett., 15, 4359-4362.
[Jang 2006] Jang, C.; Obeyesekere, V.R.; Dilley, R.J.; Alford, F.P.; Inder, W.J. 11beta Hydroxysteroid dehydrogenase type 1 is expressed and is biologically active in human skeletal muscle (2006), Clin. Endocrinol. (Oxf.), 65, 800-805.
[Basu 2006] Basu, R.; Edgerton, D.S.; Singh, R.J.; Cherrington, A.; Rizza, R.A. Splanchnic cortisol production in dogs occurs primarily in the liver: evidence for substantial hepatic specific 11beta hydroxysteroid dehydrogenase type 1 activity (2006), Diabetes, 55, 3013-3019.
[Groyer 2006] Groyer, G.; Eychenne, B.; Girard, C.; Rajkowski, K.; Schumacher, M.; Cadepond, F. Expression and functional state of the corticosteroid receptors and 11 beta-hydroxysteroid dehydrogenase type 2 in Schwann cells (2006), Endocrinology, 147, 4339-4350.
[Ozaki 2006] Ozaki, Y.; Higuchi, M.; Miura, C.; Yamaguchi, S.; Tozawa, Y.; Miura, T. Roles of 11beta-hydroxysteroid dehydrogenase in fish spermatogenesis (2006), Endocrinology, 147, 5139-5146.
[Ohshima 2005] Ohshima, M.; Ohno, S.; Nakajin, S. Inhibitory effects of some possible endocrine-disrupting chemicals on the isozymes of human 11beta-hydroxysteroid dehydrogenase and expression of their mRNA in gonads and adrenal glands (2005), Environ. Sci., 12, 219-230.
[Claus 2005] Claus, R.; Wagner, A.; Lambert, T. Characterization of 11beta-hydroxysteroid dehydrogenase activity in testicular tissue of control and GnRH-immunized boars as a possible regulator of spermatogenesis (2005), Exp. Clin. Endocrinol. Diabetes, 113, 262-267.
[Carvajal 2005] Carvajal, C.A.; Romero, D.G.; Mosso, L.M.; Gonzalez, A.A.; Campino, C.; Montero, J.; Fardella, C.E. Biochemical and genetic characterization of 11 beta-hydroxysteroid dehydrogenase type 2 in low-renin essential hypertensives (2005), J. Hypertens., 23, 71-77.
[Arampatzis 2005] Arampatzis, S.; Kadereit, B.; Schuster, D.; Balazs, Z.; Schweizer, R.A.; Frey, F.J.; Langer, T.; Odermatt, A. Comparative enzymology of 11beta-hydroxysteroid dehydrogenase type 1 from six species (2005), J. Mol. Endocrinol., 35, 89-101.
[Latif 2005] Latif, S.A.; Pardo, H.A.; Hardy, M.P.; Morris, D.J. Endogenous selective inhibitors of 11beta-hydroxysteroid dehydrogenase isoforms 1 and 2 of adrenal origin (2005), Mol. Cell. Endocrinol., 243, 43-50.
[Temkin 2006] Temkin, S.; Nacharaju, V.L.; Hellman, M.; Lee, Y.C.; Abulafia, O. Type 2 11beta-hydroxysteroid dehydrogenase activity in human ovarian cancer (2006), Steroids, 7, 1019-1023.
[Balazs 2008] Balazs, Z.; Schweizer, R.A.; Frey, F.J.; Rohner-Jeanrenaud, F.; Odermatt, A. DHEA induces 11 -HSD2 by acting on CCAAT/enhancer-binding proteins (2008), J. Am. Soc. Nephrol., 19, 92-101.
[Ito-Kobayashi 2008] Ito-Kobayashi, M.; Aoyagi, A.; Tanaka, I.; Muramatsu, Y.; Umetani, M.; Takatsu, T. Sterenin A, B, C and D, novel 11beta-hydroxysteroid dehydrogenase type 1 inhibitors from Stereum sp. SANK 21205 (2008), J. Antibiot., 61, 128-135.
[Jang 2007] Jang, C.; Obeyesekere, V.R.; Dilley, R.J.; Krozowski, Z.; Inder, W.J.; Alford, F.P. Altered activity of 11beta-hydroxysteroid dehydrogenase types 1 and 2 in skeletal muscle confers metabolic protection in subjects with type 2 diabetes (2007), J. Clin. Endocrinol. Metab., 92, 3314-3320.
[Gong 2008a] Gong, R.; Morris, D.J.; Brem, A.S. Human renal 11beta-hydroxysteroid dehydrogenase 1 functions and co-localizes with COX-2 (2008), Life Sci., 82, 631-637.
[Garbrecht 2007] Garbrecht, M.R.; Klein, J.M.; McCarthy, T.A.; Schmidt, T.J.; Krozowski, Z.S.; Snyder, J.M. 11-beta Hydroxysteroid dehydrogenase type 2 in human adult and fetal lung and its regulation by sex steroids (2007), Pediatr. Res., 62, 26-31.
[Chandras 2007] Chandras, C.; Harris, T.E.; Bernal, A.L.; Abayasekara, D.R.; Michael, A.E. PTGER1 and PTGER2 receptors mediate regulation of progesterone synthesis and type 1 11beta-hydroxysteroid dehydrogenase activity by prostaglandin E2 in human granulosa-lutein cells (2007), J. Endocrinol., 194, 595-602.
[Johansson 2008] Johansson, L.; Fotsch, C.; Bartberger, M.D.; Castro, V.M.; Chen, M.; Emery, M.; Gustafsson, S.; Hale, C.; Hickman, D.; Homan, E.; Jordan, S.R.; Komorowski, R.; Li, A.; McRae, K.; Moniz, G.; Matsumoto, G.; Orihuela, C.; Palm, G.; Veniant, M.; Wang, M.; Williams, M.; Zhang, J. 2-amino-1,3-thiazol-4(5H)-ones as potent and selective 11beta-hydroxysteroid dehydrogenase type 1 inhibitors: enzyme-ligand co-crystal structure and demonstration of pharmacodynamic effects in C57Bl/6 mice (2008), J. Med. Chem., 51, 2933-2943.
[Honda 2008] Honda, Y.; Ohno, S.; Nakajin, S. Leydig cells from neonatal pig testis abundantly express 11beta-hydroxysteroid dehydrogenase (11beta-HSD) type 2 and effectively inactivate cortisol to cortisone (2008), J. Steroid Biochem. Mol. Biol., 108, 91-101.
[Sharp 2007] Sharp, V.; Thurston, L.M.; Fowkes, R.C.; Michael, A.E. 11Beta-hydroxysteroid dehydrogenase enzymes in the testis and male reproductive tract of the boar (Sus scrofa domestica) indicate local roles for glucocorticoids in male reproductive physiology (2007), Reproduction, 134, 473-482.
[Hong 2009] Hong, D.; Li, X.W.; Lian, Q.Q.; Lamba, P.; Bernard, D.J.; Hardy, D.O.; Chen, H.X.; Ge, R.S. Mono-(2-ethylhexyl) phthalate (MEHP) regulates glucocorticoid metabolism through 11beta-hydroxysteroid dehydrogenase 2 in murine gonadotrope cells (2009), Biochem. Biophys. Res. Commun., 389, 305-309.
[Zhao 2010] Zhao, B.; Chu, Y.; Huang, Y.; Hardy, D.O.; Lin, S.; Ge, R.S. Structure-dependent inhibition of human and rat 11beta-hydroxysteroid dehydrogenase 2 activities by phthalates (2010), Chem. Biol. Interact., 183, 79-84.
[Chen 2009] Chen, B.B.; Lin, H.; Hu, G.X.; Su, Y.; Zhou, H.Y.; Lian, Q.Q.; Cai, H.; Hardy, D.O.; Gu, D.Y.; Ge, R.S. The (+)- and (-)-gossypols potently inhibit human and rat 11beta-hydroxysteroid dehydrogenase type 2 (2009), J. Steroid Biochem. Mol. Biol., 113, 177-181.
[Classen-Houben 2009] Classen-Houben, D.; Schuster, D.; Da Cunha, T.; Odermatt, A.; Wolber, G.; Jordis, U.; Kueenburg, B. Selective inhibition of 11beta-hydroxysteroid dehydrogenase 1 by 18alpha-glycyrrhetinic acid but not 18beta-glycyrrhetinic acid (2009), J. Steroid Biochem. Mol. Biol., 113, 248-252.
[Sharp 2009] Sharp, V.; Thurston, L.M.; Fowkes, R.C.; Michael, A.E. Expression and activities of 11betaHSD enzymes in the testes and reproductive tracts of sexually immature male pigs (2009), J. Steroid Biochem. Mol. Biol., 115, 98-106.
[Chapman 2009] Chapman, K.E.; Coutinho, A.E.; Gray, M.; Gilmour, J.S.; Savill, J.S.; Seckl, J.R. The role and regulation of 11beta-hydroxysteroid dehydrogenase type 1 in the inflammatory response (2009), Mol. Cell. Endocrinol., 301, 123-131.
[Stanetty 2010] Stanetty, C.; Czollner, L.; Koller, I.; Shah, P.; Gaware, R.; Cunha, T.D.; Odermatt, A.; Jordis, U.; Kosma, P.; Classen-Houben, D. Synthesis of novel 3-amino and 29-hydroxamic acid derivatives of glycyrrhetinic acid as selective 11beta-hydroxysteroid dehydrogenase 2 inhibitors (2010), Bioorg. Med. Chem., 18, 7522-7541.
[Kim 2010] Kim, C.H.; Cho, Y.S. Selection and optimization of MCF-7 cell line for screening selective inhibitors of 11beta-hydroxysteroid dehydrogenase 2 (2010), Cell Biochem. Funct., 28, 440-447.
[Xu 2009] Xu, D.; Sheng, Y.; Zhou, Z.Y.; Liu, R.; Leng, Y.; Liu, J.K. Sesquiterpenes from cultures of the basidiomycete Clitocybe conglobata and their 11 beta-hydroxysteroid dehydrogenase inhibitory activity (2009), Chem. Pharm. Bull., 57, 433-435.
[Zhang 2009] Zhang, L.; Shen, Y.; Zhu, H.J.; Wang, F.; Leng, Y.; Liu, J.K. Pentanol derivatives from basidiomycete Catathelasma imperiale and their 11beta-hydroxysteroid dehydrogenases inhibitory activity (2009), J. Antibiot., 62, 239-242.
[Zhang 2010] Zhang, L.; Shen, Y.; Wang, F.; Leng, Y.; Liu, J.K. Rare merosesquiterpenoids from basidiomycete Craterellus odoratus and their inhibition of 11beta-hydroxysteroid dehydrogenases (2010), Phytochemistry, 71, 100-103.
[Kratschmar 2011] Kratschmar, D.V.; Vuorinen, A.; Da Cunha, T.; Wolber, G.; Classen-Houben, D.; Doblhoff, O.; Schuster, D.; Odermatt, A. Characterization of activity and binding mode of glycyrrhetinic acid derivatives inhibiting 11beta-hydroxysteroid dehydrogenase type 2 (2011), J. Steroid Biochem. Mol. Biol., 125, 129-142.
[Zhao 2011] Zhao, B.; Lian, Q.; Chu, Y.; Hardy, D.O.; Li, X.K.; Ge, R.S. The inhibition of human and rat 11beta-hydroxysteroid dehydrogenase 2 by perfluoroalkylated substances (2011), J. Steroid Biochem. Mol. Biol., 125, 143-147.
[Hu 2013] Hu, G.; Lin, H.; Lian, Q.; Zhou, S.; Guo, J.; Zhou, H.; Chu, Y.; Ge, R. Curcumin as a potent and selective inhibitor of 11beta-hydroxysteroid dehydrogenase 1: improving lipid profiles in high-fat-diet-treated rats (2013), PLoS ONE, 8, e49976.
[Guan 2013] Guan, H.; Sun, K.; Yang, K. The ERK1/2 signaling pathway regulates 11beta-hydroxysteroid dehydrogenase type 2 expression in human trophoblast cells through a transcriptional mechanism (2013), Biol. Reprod., 89, 92 .
[Heussner 2016] Heussner, K.; Ruebner, M.; Huebner, H.; Rascher, W.; Menendez-Castro, C.; Hartner, A.; Fahlbusch, F.B.; Rauh, M. Species differences of 11beta-hydroxysteroid dehydrogenase type 2 function in human and rat term placenta determined via LC-MS/MS (2016), Placenta, 37, 79-84 .